One subsystem of iJN1463, a genome-scale metabolic model of Pseudomonas putida KT2440: 35 reactions and 24 genes.

1. Dihydroxy-acid dehydratase (2,3-dihydroxy-3-methylbutanoate), EC 4.2.1.9
   (R)-2,3-Dihydroxy-3-methylbutanoate -> 3-Methyl-2-oxobutanoate + H2O  (cytosol)
   Genes: ilvD

2. 2-isopropylmalate synthase, EC 2.3.3.13
   3-Methyl-2-oxobutanoate + Acetyl-CoA + H2O -> 3-Carboxy-3-hydroxy-4-methylpentanoate + CoA + H+  (cytosol)
   Genes: leuA

3. 2-isopropylmalate hydratase, EC 4.2.1.33
   2-Isopropylmaleate + H2O <-> 3-Carboxy-3-hydroxy-4-methylpentanoate  (cytosol)
   Genes: leuC and leuD

4. 2-oxoisovalerate dehydrogenase (acylating; 3-methyl-2-oxobutanoate), EC 1.2.1.25
   3-Methyl-2-oxobutanoate + CoA + NAD+ -> CO2 + Isobutyryl-CoA + NADH  (cytosol)
   Genes: (bkdAA and bkdAB) and bkdB and lpdV

5. Acyl CoA dehydrogenase  isobutyryl CoA, EC 1.3.99.2
   2 Isobutyryl-CoA + O2 -> 2 2-Methylprop-2-enoyl-CoA + 2 H2O  (cytosol)

6. 3-hydroxyacyl-CoA dehydratase (3-hydroxyisobutyryl-CoA) (mitochondria), EC 4.2.1.17
   2-Methylprop-2-enoyl-CoA + H2O -> (S)-3-Hydroxyisobutyryl-CoA  (cytosol)

7. 3-hydroxyisobutyryl-CoA hydrolase, EC 3.1.2.4
   (S)-3-Hydroxyisobutyryl-CoA + H2O -> 3-Hydroxy-2-methylpropanoate + CoA + H+  (cytosol)

8. 3-hydroxyisobutyrate dehydrogenase, EC 1.1.1.35
   3-Hydroxy-2-methylpropanoate + NAD+ -> H+ + (S)-Methylmalonate semialdehyde + NADH  (cytosol)
   Genes: mmsB

9. L 3 aminoisobutyrate transaminase
   L-Alanine + (S)-Methylmalonate semialdehyde <-> L-3-Amino-isobutanoate + Pyruvate  (cytosol)
   Genes: PP_0596

10. 2-aceto-2-hydroxybutanoate synthase, EC 2.2.1.6
   2-Oxobutanoate + H+ + Pyruvate -> (S)-2-Aceto-2-hydroxybutanoate + CO2  (cytosol)
   Genes: ilvH and ilvI

11. Ketol-acid reductoisomerase (2-Acetolactate), EC 1.1.1.86
   (S)-2-Aceto-2-hydroxybutanoate + H+ + NADPH <-> (R)-2,3-Dihydroxy-3-methylpentanoate + NADP+  (cytosol)
   Genes: ilvC

12. Dihydroxy-acid dehydratase (2,3-dihydroxy-3-methylpentanoate), EC 4.2.1.9
   (R)-2,3-Dihydroxy-3-methylpentanoate -> (S)-3-Methyl-2-oxopentanoate + H2O  (cytosol)
   Genes: ilvD

13. Valine dehydrogenase
   H2O + L-Isoleucine + NAD+ <-> (S)-3-Methyl-2-oxopentanoate + H+ + NADH + Ammonium  (cytosol)
   Genes: ldh

14. Isoleucine transaminase, EC 2.6.1.42
   2-Oxoglutarate + L-Isoleucine <-> (S)-3-Methyl-2-oxopentanoate + L-Glutamate  (cytosol)
   Genes: ilvE

15. 2-oxoisovalerate dehydrogenase (acylating; 3-methyl-2-oxopentanoate), EC 1.2.1.25
   (S)-3-Methyl-2-oxopentanoate + CoA + NAD+ -> 2-Methylbutanoyl-CoA + CO2 + NADH  (cytosol)
   Genes: (bkdAA and bkdAB) and bkdB and lpdV

16. 2-oxoisovalerate dehydrogenase (acylating; 3-methyl-2-oxopentanoate), EC 1.3.99.3
   2-Methylbutanoyl-CoA + FAD -> Trans-2-Methylbut-2-enoyl-CoA + FADH2  (cytosol)

17. 2 Methylprop 2 enoyl CoA  2 Methylbut 2 enoyl CoA, EC 4.2.1.17
   Trans-2-Methylbut-2-enoyl-CoA + H2O -> (S)-3-Hydroxy-2-methylbutyryl-CoA  (cytosol)

18. 3 hydroxyacyl CoA dehydrogenase  2 Methylacetoacetyl CoA, EC 1.1.1.35, 1.1.1.178
   (S)-3-Hydroxy-2-methylbutyryl-CoA + NAD+ <-> 2-Methyl-3-acetoacetyl-CoA + H+ + NADH  (cytosol)

19. 2-Methylacetyl-CoA thiolase, EC 2.3.1.9, 2.3.1.16
   2-Methyl-3-acetoacetyl-CoA + CoA -> Acetyl-CoA + Propanoyl-CoA  (cytosol)

20. Leucine transaminase, EC 2.6.1.42, 2.6.1.6, 2.6.1.67
   2-Oxoglutarate + L-Leucine <-> 4-Methyl-2-oxopentanoate + L-Glutamate  (cytosol)
   Genes: ilvE

21. L leucine dehydrogenase, EC 1.4.1.9
   H2O + L-Leucine + NAD+ <-> 4-Methyl-2-oxopentanoate + H+ + NADH + Ammonium  (cytosol)
   Genes: ldh

22. 2-oxoisovalerate dehydrogenase (acylating; 4-methyl-2-oxopentaoate), EC 1.2.1.25
   4-Methyl-2-oxopentanoate + CoA + NAD+ <-> CO2 + Isovaleryl-CoA + NADH  (cytosol)
   Genes: (bkdAA and bkdAB) and bkdB and lpdV

23. 3-Methylbutanoyl-CoA:(acceptor) 2,3-oxidoreductase, EC 1.3.99.10, 1.3.8.7, 1.3.8.4
   FAD + Isovaleryl-CoA -> 3-Methylbut-2-enoyl-CoA + FADH2  (cytosol)
   Genes: ivd

24. Methylcrotonoyl-CoA carboxylase, EC 6.4.1.4
   3-Methylbut-2-enoyl-CoA + ATP + Bicarbonate -> 3-Methylglutaconyl-CoA + ADP + H+ + Phosphate  (cytosol)
   Genes: mccB and mccA

25. Methylglutaconyl-CoA hydratase, EC 4.2.1.18
   3-Methylglutaconyl-CoA + H2O -> Hydroxymethylglutaryl CoA  (cytosol)
   Genes: liuC

26. Valine transaminase, EC 2.6.1.42, 2.6.1.6
   2-Oxoglutarate + L-Valine <-> 3-Methyl-2-oxobutanoate + L-Glutamate  (cytosol)
   Genes: ilvE

27. Valine dehydrogenase, EC 1.4.1.23, 1.4.1.9
   H2O + NAD+ + L-Valine <-> 3-Methyl-2-oxobutanoate + H+ + NADH + Ammonium  (cytosol)
   Genes: ldh

28. (S)-Methylmalonate semialdehyde:NAD+ oxidoreductase (CoA-propanoylating), EC 1.2.1.27
   CoA + (S)-Methylmalonate semialdehyde + NAD+ -> CO2 + NADH + Propanoyl-CoA  (cytosol)
   Genes: mmsA-II

29. 3-isopropylmalate dehydrogenase, EC 1.1.1.85
   3-Carboxy-2-hydroxy-4-methylpentanoate + NAD+ -> 3-Carboxy-4-methyl-2-oxopentanoate + H+ + NADH  (cytosol)
   Genes: leuB

30. 2-Oxo-4-methyl-3-carboxypentanoate decarboxylation, EC 1.1.1.85
   3-Carboxy-4-methyl-2-oxopentanoate + H+ -> 4-Methyl-2-oxopentanoate + CO2  (cytosol)
   Genes: PP_s0001

31. 3-isopropylmalate dehydratase, EC 4.2.1.33
   3-Carboxy-2-hydroxy-4-methylpentanoate <-> 2-Isopropylmaleate + H2O  (cytosol)
   Genes: leuC and leuD

32. Isovaleryl CoA synthetase
   3-Methylbutanoic acid + ATP + CoA -> AMP + Isovaleryl-CoA + Diphosphate  (cytosol)
   Genes: PP_4063

33. Ketol-acid reductoisomerase (2,3-dihydroxy-3-methylbutanoate), EC 1.1.1.86, 1.1.1.383
   (R)-2,3-Dihydroxy-3-methylbutanoate + NADP+ <-> (S)-2-Acetolactate + H+ + NADPH  (cytosol)
   Genes: ilvC

34. Dihydroxy-acid dehydratase (2,3-dihydroxy-3-methylbutanoate), EC 4.2.1.9
   (R)-2,3-Dihydroxy-3-methylbutanoate -> 3-Methyl-2-oxobutanoate + H2O  (cytosol)
   Genes: ilvD

35. Valyl-tRNA synthetase, EC 6.1.1.9
   ATP + TRNA(Val) + L-Valine -> AMP + Diphosphate + L-Valyl-tRNA(Val)  (cytosol)
   Genes: valS

Genes: PP_0596, ilvD, mmsB, ldh, ilvE, leuB, leuC, leuD, leuA, PP_4063, ilvC, ivd, mccB, mccA, liuC, mmsA-II, bkdAA, bkdAB, bkdB, lpdV, PP_s0001, valS, ilvH, ilvI

Subsystem: Valine, Leucine, and Isoleucine Metabolism